N-acetylneuraminate degradation in Clostridium botulinum (strain ATCC 19397 / Type A)

Class: Amino-sugar metabolism

Sub-pathway: D-fructose 6-phosphate from N-acetylneuraminate
Step 5 of 5: Glucosamine-6-phosphate deaminase, gene nagB (CLB_2777), UniProt A7FX73, EC 3.5.99.6
  alpha-D-glucosamine 6-phosphate + H2O = beta-D-fructose 6-phosphate + NH4(+) [RHEA:12172]
  Function: Catalyzes the reversible isomerization-deamination of glucosamine 6-phosphate (GlcN6P) to form fructose 6-phosphate (Fru6P) and ammonium ion.
  Evidence for the pathway: by sequence model
